Drug: Guaietolin (INN)
KEGG drug D08028
Also called: Guethral; Guethural (TN)

Properties
* Formula: C11H16O4
* Exact mass: 212.1049
* Mol weight: 212.24

Efficacy
* Expectorant, Mucolytic

Cross-references
* CAS: 63834-83-3
* PubChem: 96024721
* LigandBox: D08028
* J-GLOBAL: J19.455G
